MNXR143369: DM glygn3

Reaction: Glycogen, structure 3 (glycogenin-7[1,4-Glc]) [side 1] = Glycogen, structure 3 (glycogenin-7[1,4-Glc]) [side 2]
Mass and charge balanced. Transport between compartments.
Compounds:
- Glycogen, structure 3 (glycogenin-7[1,4-Glc]) (MNXM11715; biggM:glygn3)

The same reaction in each source database:
- BiGG SK_glygn3_c (DM glygn3): Glycogen, structure 3 (glycogenin-7[1,4-Glc]) [model boundary] = Glycogen, structure 3 (glycogenin-7[1,4-Glc]) [cytosol]
